Pathway figure: Nrf2–Keap1 signaling pathway under physiological conditions, oxidative stress, and periodontitis
Paper: Oxidative stress and antioxidant pathways in the pathogenesis of periodontitis and peri-implantitis: mechanistic insights and therapeutic potentials. Nada Tawfig Hashim, et al. Front Oral Health. 2026 Apr 29;7(NA). PMC13168080, F6

Caption: Nrf2–Keap1 signaling pathway under physiological conditions, oxidative stress, and periodontitis. Under basal conditions, Nrf2 is bound by Keap1 in the cytoplasm and targeted for ubiquitin-mediated proteasomal degradation. In response to oxidative stress, reactive oxygen species disrupt the Keap1–Nrf2 interaction, allowing Nrf2 to translocate to the nucleus, where it binds antioxidant response elements (ARE) and induces transcription of cytoprotective genes, including SOD, CAT, HO-1, GPx, and NQO1. In periodontitis, chronic inflammation and persistent oxidative stress impair Nrf2 activation, leading to inadequate antioxidant defense, sustained ROS accumulation, and periodontal tissue damage. This figure was created by the authors using FigureLab
